Rpl14: innate immunity interactions
Curated in InnateDB. Organism: Mus musculus.

- Eed interacts with Rpl14 (physical association). coimmunoprecipitation, stem cell, embryo, PMID 24457600; affinity chromatography technology, PMID 24457600